NAC protects against Cd-induced germ cell apoptosis by inhibiting UPR signalling in the testes
N-acetylcysteine protects against cadmium-induced germ cell apoptosis by inhibiting endoplasmic reticulum stress in testes. Yan-Li Ji, et al. Asian J Androl. 2013 Mar;15(2):290-296. PMC3739146, F7

NAC protects against Cd-induced germ cell apoptosis by inhibiting UPR signalling in the testes. First, NAC attenuates the Cd-induced UPR signalling by inhibiting activation of PERK signalling and the IRE1α pathway in testis. Second, NAC protects against the Cd-induced germ cell apoptosis by inhibiting the Cd-induced upregulation of CHOP, a downstream target of PERK signalling, and phosphorylation of JNK, a downstream target of the IRE1α pathway. ATF, activating transcription factor; Cd, cadmium; CHOP, C/EBP homologous protein; ER, endoplasmic reticulum; GRP78, glucose-regulated protein 78; GSH, glutathione; IRE, inositol requiring ER-to-nucleus signal kinase; JNK, c-Jun N-terminal kinase; NAC, N-acetylcysteine; p-eIF2α, phosphor-eukaryotic translation initiation factor 2α PERK, double-stranded RNA-activated kinase-like ER kinase; ROS, reactive oxygen species; UPR, unfolded protein response; XBP, X box-binding protein.

Candidate Homo sapiens genes, from OCR of the figure and alias matching: CD2, ATF6, EIF2A, XBP1
